A KEGG ortholog group

## Pathways
* Cholesterol metabolism (map04979)

Name of this ortholog: cell death activator CIDE-B
KEGG ortholog K25914
Symbol: CIDEB

## Genes in model organisms
* Homo sapiens (human): CIDEB
* Mus musculus (house mouse): Cideb
